Pathway figure: Graphical illustration of prolidase-dependent EGFR, B1-integrin receptor, TGFB1, and IGF-1R-downstream signaling
Paper: Prolidase Stimulates Proliferation and Migration through Activation of the PI3K/Akt/mTOR Signaling Pathway in Human Keratinocytes. Magdalena Misiura, et al. Int J Mol Sci. 2020 Dec;21(23):9243. PMC7730528, F10
Automatic matches of the figure's words to Homo sapiens gene names (unchecked): EGFR, IGF1R, SRC, SHE, GRB2, SOST, MTOR

Caption: Graphical illustration of prolidase-dependent EGFR, β1-integrin receptor, TGF-β1, and IGF-1R-downstream signaling. Under experimental conditions of mechanically damaged HaCaT cells, prolidase causes activation of the ERK1/2 and PI3K/Akt/mTOR pathways resulting in increased collagen biosynthesis and cell proliferation and migration. Created with BioRender.com.
